lysyllysine
Mus musculus, Comparative Toxicogenomics Database, MeSH C024575

Effects on cell and tissue processes:
- [aristolochic acid I affects amino acid metabolic process] which results in decreased abundance of lysyllysine, in Serum (PMID 39098565)
